Levocetirizine Drug Metabolism Action Pathway (SMP0144031, PW145699)

Organism: Homo sapiens
Category: Drug Action

Compounds and other labels in the diagram:
Levocetirizine